Relations of Homo sapiens CFAP92 in Comparative Toxicogenomics Database, through Pathway Commons
This database curates links between chemicals and genes. Its gene-to-gene pairs are inferred by rule, often only because both genes are linked to the same chemical, so the cited papers may not show a direct effect.

CFAP92 has its expression controlled by NOG [PMID 27188386].
CFAP92 is affected by Aflatoxin B2 alpha [PMID 30157460]; BKM120 [PMID 36139627]; Lactic Acid [PMID 30851411]; S-(1,2-dichlorovinyl)-L-cysteine [PMID 35811015]; aldehyde [PMID 25014914]; benzo[a]pyrene [PMID 27901495]; butanal [PMID 26079696]; dorsomorphin [PMID 27188386]; pentanal [PMID 26079696]; propanal [PMID 26079696]; sodium arsenite [PMID 29301061]; sotorasib [PMID 36139627]; trametinib [PMID 36139627]; urethane [PMID 28818685]; valproic acid [PMID 25979313, 26272509, 27188386].